Organism: not recorded
EC: 6.2.1.1

## Reactions catalysed
Adenosine triphosphate + Acetic acid + Coenzyme A => Adenosine monophosphate + Pyrophosphate + Acetyl-CoA
Propionyl-CoA + Adenosine monophosphate + Pyrophosphate <=> Propinol adenylate + Adenosine triphosphate + Pantetheine
Propinol adenylate <=> Propionic acid + Adenosine monophosphate

Enzyme or complex: Acetyl-coenzyme A synthetase 2-like, mitochondrial (Acetyl-coenzyme A synthetase, AceCS2, UniProt Q9BEA3)